Reaction: CO2 (MNXM13) + 1,2,3-trihydroxybenzene (MNXM1775) = H(+) (MNXM1) + 3,4,5-trihydroxybenzoate (MNXM670)
Mass and charge balanced.
Compounds:
- CO2 (MNXM13; chebi:16526), CO2, charge 0, SMILES O=C=O
- 1,2,3-trihydroxybenzene (MNXM1775; chebi:16164), C6H6O3, charge 0, SMILES OC1=CC=CC(O)=C1O
- H(+) (MNXM1; mnx:PROTON), H, charge 1, SMILES [H+]
- 3,4,5-trihydroxybenzoate (MNXM670; chebi:16918), C7H5O5, charge -1, SMILES O=C([O-])C1=CC(O)=C(O)C(O)=C1

The same reaction in each source database:
- KEGG: Gallate <=> 1,2,3-Trihydroxybenzene + CO2
- MetaCyc: gallate + H+ <=> pyrogallol + CO2
- Rhea: 3,4,5-trihydroxybenzoate + H(+) = 1,2,3-trihydroxybenzene + CO2
- ModelSEED: H+ + Gallate = CO2 + Pyrogallol

Names: gallate carboxy-lyase; Gallate carboxy-lyase; 3,4,5-trihydroxybenzoate carboxy-lyase (pyrogallol-forming); R03247; gallate decarboxylase; gallic acid decarboxylase
EC numbers: 4.1.1.59 (gallate decarboxylase)
Source identifiers: KEGG R03247, MetaCyc GALLATE-DECARBOXYLASE-RXN, Rhea 12749, ModelSEED rxn02324
MetaNetX MNXR108044
